FGF8 signaling pathway(Mouse) ( FGF signaling pathway )
Source: INOH, through Pathway Commons. Organism: Homo sapiens.
Genes (10): ARAF, BRAF, FRS2, FRS3, HRAS, KRAS, NRAS, RAF1, SOS1, SOS2
Small molecules (1): GTP
The pairs below are inferred automatically from reactions and complexes. Any citations are for those, not for the pair itself. Where INOH names a whole class, such as kinases, every member is listed, tested or not.

Binary relations derived from the pathway's reactions:
- GTP affects ARAF [PMID 7758431, 11399424, 12461567, 15220003, 15221855, 15541651 and 5 more]; BRAF [PMID 1386920, 7758431, 8073291, 8601312, 9560161, 10976102 and 27 more]; RAF1 [PMID 1386920, 1639773, 1708096, 1990291, 1996324, 7758431 and 48 more].
- HRAS changes the state of ARAF [PMID 7758431, 11399424, 12461567, 15220003, 15221855, 15541651 and 5 more]; BRAF [PMID 1386920, 7758431, 8073291, 8601312, 9560161, 11278445 and 39 more]; RAF1 [PMID 1386920, 1639773, 1708096, 1990291, 1996324, 7758431 and 49 more].
- Each of KRAS, NRAS changes the state of ARAF [PMID 7758431, 11399424, 12461567, 15220003, 15221855, 15541651 and 5 more]; BRAF [PMID 1386920, 7758431, 8073291, 8601312, 9560161, 11278445 and 39 more]; RAF1 [PMID 1386920, 1639773, 1708096, 1990291, 1996324, 7758431 and 45 more].
- SOS1 changes the state of HRAS [PMID 1371879, 1377053, 1379346, 1460037, 1532814, 1549362 and 261 more]; KRAS [PMID 1371879, 1377053, 1460037, 1532814, 1569084, 1604323 and 153 more]; NRAS [PMID 1371879, 1377053, 1460037, 1532814, 1569084, 1604323 and 150 more].
- SOS2 changes the state of HRAS [PMID 7513258, 7629138, 7731718, 8387483, 8479541, 8490966 and 25 more]; KRAS, NRAS [PMID 10446041, 11399424, 12461567, 15082862, 15110798, 15179030 and 10 more].
- Found in complexes with one another: FRS2, SOS1 [PMID 15689573].
- Found in complexes with one another: FRS3, SOS1 [PMID 15689573].
- Found in complexes with one another: HRAS, SOS1 [PMID 9690470, 12628188, 14681455, 15507210, 15689573, 24550516 and 1 more].
- Found in complexes with one another: KRAS, SOS1 [PMID 15689573].
- Found in complexes with one another: NRAS, SOS1 [PMID 15689573].
- Found in complexes with one another: FRS2, SOS2 [PMID 15689573].
- Found in complexes with one another: FRS3, SOS2 [PMID 15689573].
- Found in complexes with one another: HRAS, SOS2 [PMID 15689573].
- Found in complexes with one another: KRAS, SOS2 [PMID 15689573].
- Found in complexes with one another: NRAS, SOS2 [PMID 15689573].